Redox is a critical modality in biology
Redox Is a Global Biodevice Information Processing Modality. Eunkyoung Kim, et al. Proc IEEE Inst Electr Electron Eng. ;107(7):1402-1424. PMC7036710, F3

Redox is a critical modality in biology. (a) Energy harvesting in respiration occurs through a redox pathway in which individual electrons are transferred to membrane components that can be switched between reduced (with electrons) and oxidized (without electrons) states. (b) Biosynthesis often involves the transfer of electrons via diffusible electron carriers (NAD(P)H) to generate more-reduced cell components. (c) In the inflammatory response, damaging reaction oxygen species (ROS) are generated by enzymatic electron transfer to partially-reduce O2. (d) Diffusible redox-signaling molecule (H2O2) can engage cellular signal transduction mechanisms.
